Reaction: 3-hydroxybenzoate (MNXM1091763) + pyruvate (MNXM23) = chorismate (MNXM337)
Mass and charge balanced.

The same reaction in each source database:
- KEGG: Chorismate <=> 3-Hydroxybenzoate + Pyruvate
- MetaCyc: chorismate => 3-hydroxybenzoate + pyruvate
- Rhea: chorismate = 3-hydroxybenzoate + pyruvate
- ModelSEED: Chorismate = Pyruvate + 3-Hydroxybenzoate

Names: chorismate pyruvate-lyase (3-hydroxybenzoate-forming); 3-hydroxybenzoate synthase
EC numbers: 4.1.3.45 (3-hydroxybenzoate synthase)
Source identifiers: KEGG R10597, MetaCyc RXN-14940, Rhea 38315, ModelSEED rxn40351
MetaNetX MNXR113924
